pyrimidine deoxyribonucleotides de novo biosynthesis II

Organism: Homo sapiens
Source: HumanCyc 17.1

Identifier: PWY-7187
Synonyms: pyrimidine deoxyribonucleotides de novo biosynthesis II
Pathway class: Pyrimidine Deoxyribonucleotide De Novo Biosynthesis

Steps:
1. a reduced flavodoxin + CTP => dCTP + H2O + an oxidized flavodoxin (EC 1.17.4.2; RXN0-723)
   no enzyme is linked to this step in the database
2. dCTP + H2O => ammonia + dUTP (EC 3.5.4.13; DCTP-DEAM-RXN)
   no enzyme is linked to this step in the database
3. UTP + a reduced flavodoxin => H2O + an oxidized flavodoxin + dUTP (EC 1.17.4.2; RXN0-724)
   no enzyme is linked to this step in the database
4. H2O + dUTP => diphosphate + H+ + dUMP (EC 3.6.1.23, 3.6.1.19; DUTP-PYROP-RXN)
   enzyme: deoxyuridine 5'-triphosphate nucleotidohydrolase, encoded by DUT; cofactors: Mg2+; evidence: experimental, PMID 8631816. Note: dUTPases catalyze the Mg2+-dependent hydrolysis of dUTP to dUMP and diphosphate. They provide the dUMP substrate for thymidylate synthase enzymes. They appear to be essential to cell survival due to their role in reducing the effective ratio of dUTP to dTTP, thereby reducing the possibility of dUTP incorporation into DNA. Two cDNAs encoding the human dUTP pyrophosphatase were isolated from a cDNA expression library by genetic complementation in Escherichia coli [PMID 1325640]. Two distinct forms of the human enzyme, which differed in a short region of their amino-terminal sequences, were purified from HeLa cells by immunoaffinity chromatography, and correlated with the nucleus (the N-form) and the mitochondrion (M-form). The nuvclear form is shorter, much more prevalent, and is phosphorylated in Ser-11 [PMID 8631816]. A phosphorylated form of the enzyme has been reported to be induced with proliferation in mature T cells and constitutively expressed in immature thymocytes [PMID 8389461]. It has been shown that a single gene encodes both forms [PMID 9228092]. The gene has been assigned to chromosome 15q15-q21 [PMID 9070952]. The crystal structure reveals that each subunit of the dUTPase trimer folds into an eight-stranded jelly-roll beta barrel, with the C-terminal beta strands interchanged among the subunits [PMID 8805593, 17880943].
   follows step 2
5. 5,10-methylenetetrahydrofolate + dUMP => 7,8-dihydrofolate + dTMP (EC 2.1.1.45; THYMIDYLATESYN-RXN)
   enzyme: thymidylate synthase, encoded by TYMS; evidence: experimental, PMID 2656695. Note: Thymidylate synthase catalyzes the reaction EC 2.1.1.45 which yields dTMP as a byproduct [PMID 9148948]. Due to its role in the synthesis of dTMP and hence DNA it has become a chemotherapeutic target in the treatment of some cancers. Indeed, high levels of thymidine kinase expression are associated with poor prognosis in certain carcinomas [PMID 11804689]. The enzyme is also found in mitochondria where it plays a role in dTMP synthesis for mitochondrial replication [PMID 21876188].
6. ATP + dTMP => ADP + dTDP (EC 2.7.4.12, 2.7.4.13, 2.7.4.9; DTMPKI-RXN)
   enzyme: thymidylate kinase, encoded by DTYMK; evidence: experimental, PMID 8024690. Note: Thymidylate kinase catalyzes the phosphorylation of dTMP to dTDP in the presence of ATP and Mg2+ [PMID 8024690]. It is an essential enzyme in maintaining cellular dTTP pools for DNA synthesis. It also plays a role in the synthesis of pyrimidine nucleotide analogs. The human DTYMK gene expressed in yeast lacking endogenous dTMP kinase activity was sufficient to sustain the cell's nuclear mitotic division [PMID 2017365].
7. dTDP + ATP => ADP + dTTP (EC 2.7.4.6; DTDPKIN-RXN)
   enzyme: Nucleoside diphosphate kinase homolog 5, encoded by NME5
   enzyme: Putative nucleoside diphosphate kinase, encoded by O60361
   enzyme: nucleoside diphosphate kinase, encoded by NME4; located in mitochondrion; evidence: experimental, PMID 9098850. Note: Nucleotide diphosphate (NDP) kinases are ubiquitious hexameric enzymes that catalyze the exchange of γ phosphates between nucleoside di and triphosphates. They all have a conserved histidine residue that is transiently phosphorylated during the catalytic reaction [PMID 9099850]. These enzymes play a vital role in maintaining a balance in cellular nucleoside phosphates. NDP kinases are localized to different cellular compartments. This novel enzyme was discovered by screening a human gastric cDNA library. It was found to localize to the mitochondria where it is associated with the mitochondrial membrane [PMID 10799505]. It may play a role in maintaining nucleoside phosphates for proper mitchondrial function.
   enzyme: Nucleoside diphosphate kinase 3, encoded by NME3
   enzyme: Nucleoside diphosphate kinase 6, encoded by NME6
   enzyme: Nucleoside diphosphate kinase 7, encoded by NME7
   enzyme: dTDP kinase, encoded by NME1 + NME2; evidence: experimental, PMID 9924799. Note: The eukaryotic nucleoside diphosphate kinase is a hexamer composed of any combination of nucleoside diphosphate kinase A and nucleoside diphosphate kinase B subunits (most prokaryotes have a tetrameric enzyme). The subunits are encoded by the HS00300 and HS04463 genes, respectively, both of which are located on chromosome 17 [PMID 1988104, 8406509, 7685630, 8270257]. The enzyme is expressed ubiquitously [PMID 11998956]. The enzyme is multifunctional, and catalyzes the following biochemical reactions [PMID 12009894]: (1) Phosphotransferring activity from mainly ATP to cognate NDPs generating nucleoside triphosphates (NTPs). (2) Autophosphorylation activity from ATP and GTP. (3) Protein kinase (phosphotransferring) activity phosphorylating proteins such as myelin basic protein. Both subunits have been cloned, expressed in E. coli, and purified to homogeneity [PMID 9488696]. nucleoside diphosphate kinase A has been crystallized [PMID 11835509]. While NDP kinase can function to provide NTPs as a housekeeping enzyme, it also has some other functions. NDK-A and -B were shown to be identical to the tumor suppressor proteins nm23-H1 and nm23-H2, respectively. The proteins have been demonstrated to be powerful metastasis suppressors [PMID 2509941, 7916650, 9513729, 11776896, 11319942, 11918081]. In addition, the proteins may play a role in signal transduction [PMID 12848342, 12848341]. The enzyme has been found as a key molecule in breast tumor angiogenesis [PMID 18851697]. Mutations in the genes were linked to several types of tumors [PMID 2015608, 11960382, 12452062, 12174914, 12405283, 12137595].

Genes (11): DUT, TYMS, DTYMK, NME5, O60361, NME4, NME3, NME6, NME7, NME1, NME2
